# hsd3b1, hydroxy-delta-5-steroid dehydrogenase, 3 beta- and steroid delta-isomerase 1 (Danio rerio)

Lipid-related gene in the LIPID MAPS Proteome Database (LMP011629). Gene ID 373131. UniProt Q7ZZC3.

Synonyms: cb723; HSD3B2; zgc:122972
Similarity: Belongs to the 3-beta-HSD family.
GO function: 3-beta-hydroxy-delta5-steroid dehydrogenase activity (IEA)
GO process: steroid biosynthetic process (IMP)
Domains: 3-beta hydroxysteroid dehydrogenase/isomerase; NAD(P)-binding domain